Riboflavin biosynthesis in Erythrobacter litoralis (strain HTCC2594)

Class: Cofactor biosynthesis

Sub-pathway: riboflavin from 2-hydroxy-3-oxobutyl phosphate and 5-amino-6-(D-ribitylamino)uracil
Step 1 of 2: 6,7-dimethyl-8-ribityllumazine synthase, gene ribH (ELI_05760), UniProt Q2NAP7, EC 2.5.1.78
  (2S)-2-hydroxy-3-oxobutyl phosphate + 5-amino-6-(D-ribitylamino)uracil = 6,7-dimethyl-8-(1-D-ribityl)lumazine + phosphate + 2 H2O + H(+) [RHEA:26152]
  Evidence for the pathway: by sequence model
